MNXR159940: Long O-antigen consisting of 25 repeat units group O:41 to lipopolysaccharide ligase

Reaction: Periplasmic lipopolysaccharide group O:41 with a very long O antigen polysaccharide (MNXM1092129) + undecaprenyl diphosphate (MNXM1364680) = Periplasmic O antigen group O:41 polysaccharide with a very long chain length (100 repeat units) (MNXM1092337) + Core oligosaccharide lipid A (MNXM47647)
Not balanced or not checked.
Compounds:
- Periplasmic lipopolysaccharide group O:41 with a very long O antigen polysaccharide (MNXM1092129; biggM:LPS41__L)
- undecaprenyl diphosphate (MNXM1364680; chebi:53042), C55H92O7P2, charge 0, SMILES CC(C)=CCCC(C)=CCCC(C)=CCCC(C)=CCCC(C)=CCCC(C)=CCCC(C)=CCCC(C)=CCCC(C)=CCCC(C)=CCCC(C)=CCOP(=O)(O)OP(=O)(O)O
- Periplasmic O antigen group O:41 polysaccharide with a very long chain length (100 repeat units) (MNXM1092337; biggM:OA41__L)
- Core oligosaccharide lipid A (MNXM47647; biggM:colipa), C176H307N2O100P4, charge -7, SMILES CCCCCCCCCCCCCC(=O)OC(CCCCCCCCCCC)CC(=O)OC1C(NC(=O)CC(CCCCCCCCCCC)OC(=O)CCCCCCCCCCC)C(OCC2OC(OP(=O)([O-])O)C(NC(=O)CC(O)CCCCCCCCCCC)C(OC(=O)CC(O)CCCCCCCCCCC)C2O)OC(COC2(C(=O)[O-])CC(OC3(C(=O)[O-])CC(OC4(C(=O)[O-])CC(O)C(O)C(C(O)CO)O4)C(OC4OC(C)C(O)C(O)C4O)C(C(O)CO)O3)C(OC3OC(C(O)CO)C(OP(=O)([O-])O)C(OC4OC(C(O)COC5OC(C(O)CO)C(O)C(O)C5O)C(OP(=O)([O-])O)C(OC5OC(COC6OC(CO)C(O)C(O)C6O)C(O)C(OC6OC(CO)C(O)C(O)C6OC6OC(COC7OC(C(O)CO)C(O)C(O)C7O)C(O)C(O)C6O)C5O)C4O)C3O)C(C(O)CO)O2)C1OP(=O)([O-])O

The same reaction in each source database:
- BiGG OA41LL (Long O-antigen consisting of 25 repeat units group O:41 to lipopolysaccharide ligase): H+ + Undecaprenyl diphosphate + Periplasmic lipopolysaccharide group O:41 with a very long O antigen polysaccharide = Core oligosaccharide lipid A + Periplasmic O antigen group O:41 polysaccharide with a very long chain length (100 repeat units)
